MNXR130435: beta-lactamase

Reaction: Deacetylcephalosporin C lactone (MNXM167611) + H2O (WATER) = Substituted beta-amino acid (MNXM740674)
Not balanced or not checked.
Compounds:
- Deacetylcephalosporin C lactone (MNXM167611; sabiorkM:26431)
- H2O (WATER; mnx:WATER), H2O, charge 0, SMILES [H]O[H]
- Substituted beta-amino acid (MNXM740674; sabiorkM:6865)
EC numbers: 3.5.2.6 (beta-lactamase)

The same reaction in each source database:
- SABIO-RK 11350: H2O + Deacetylcephalosporin C lactone = Substituted beta-amino acid
